# RX:glutathione R-transferase
KEGG reaction R03522

Equation:
RX + Glutathione <=> Halide + R-S-Glutathione

Compounds:
Glutathione (C00051, C10H17N3O6S)
Halide (C00462, HX)
RX (C01322, XR)
R-S-Glutathione (C02320, C10H16N3O6SR)

Substrate-product pairs:
Glutathione / R-S-Glutathione (RC00948)

Pathways:
Glutathione metabolism (map00480)
Metabolic pathways (map01100)

Enzymes:
glutathione transferase (EC 2.5.1.18)

Orthologs:
glutathione S-transferase (GST, gst, K00799): human GSTO2, GSTA5, GSTT4, GSTA1, GSTA2, GSTA3, GSTA4, GSTM1, GSTM2, GSTM3, GSTM4, GSTM5, GSTP1, GSTT1, GSTT2, MGST1, MGST2, MGST3, GSTT2B, GSTO1; budding yeast GTT1, URE2; Arabidopsis GSTF7, GSTF6, GSTF5, GSTF4, GSTU18, ERD9, GSTU24, GSTU25, GSTU26, GSTU13, GSTU14, GSTF14, GSTU28, GSTU15, GSTU16, AT1G65820, GSTU12, GSTU11, GSTU10, GSTU23, GSTU22, GSTU21, GSTU20, GSTU19, GSTF3, GSTU7, GSTU6, GSTU5, GSTU4, GSTU3, GSTU2, GSTU1, GSTF9, GSTF10, GSTF8, GSTF11, GSTU8, GSTU27, GSTL2, ATGSTF13, GSTF2, GSTL1, GSTL3, GSTF12, GSTT1, GSTT3, GSTT2, GSTU9; E. coli gstB, gstA, yfcF
prostaglandin-H2 D-isomerase / glutathione transferase (HPGDS, K04097): human HPGDS
glutathione S-transferase kappa 1 (GSTK1, K13299): human GSTK1
glutathione dehydrogenase/transferase (DHAR, K21888): Arabidopsis AT1G19550, DHAR1, DHAR2, DHAR3
glutathione S-transferase P (GSTP, K23790): human GSTP1
glutathione transferase (LANCL1, K25210): human LANCL1
glutathione dehydrogenase/transferase (GTO, K29001)

Cross-references:
RHEA: 16440
